Organism: Homo sapiens

Subunits
Dysferlin (DYSF, UniProt O75923). Key calcium ion sensor involved in the Ca(2+)-triggered synaptic vesicle-plasma membrane fusion. Plays a role in the sarcolemma repair mechanism of both skeletal muscle and cardiomyocytes that permits rapid resealing of membranes disrupted by mechanical stress (By similarity).
Beta-parvin (PARVB, UniProt Q9HBI1). Adapter protein that plays a role in integrin signaling via ILK and in activation of the GTPases CDC42 and RAC1 by guanine exchange factors, such as ARHGEF6. Is involved in the reorganization of the actin cytoskeleton and formation of lamellipodia. Plays a role in cell adhesion, cell spreading, establishment or maintenance of cell polarity, and cell migration.

Enzyme or complex: Dysferlin-affixin complex